Neuron projection morphogenesis enabled by dnm1a Drer
Organism: Danio rerio
Type: Gene Ontology causal activity model

Activities:
1. activity of dnm1a [PMID 37031448]
   is causally upstream of or within neuron projection morphogenesis [PMID 37031448]

2. activity of dnm1a [PMID 37031448]
   is causally upstream of or within regulation of skeletal muscle fiber development [PMID 37031448]
Other statements:
- dnm1a
- molecular_function
- neuron projection morphogenesis
- regulation of skeletal muscle fiber development

Gene products: dnm1a